Organism: Escherichia coli O6:K15:H31 (strain 536 / UPEC)

Member: Anaerobic nitric oxide reductase transcription regulator NorR, gene norR (ECP_2669), UniProt Q0TEH1
  Function: Required for the expression of anaerobic nitric oxide (NO) reductase, acts as a transcriptional activator for at least the norVW operon. Activation also requires sigma-54.
  Evidence for the pathway: by sequence model
Member: Anaerobic nitric oxide reductase flavorubredoxin, gene norV (ECP_2670), UniProt Q0TEH0
  Cofactors: Fe cation, FMN
  Location: Cytoplasm
  Function: Anaerobic nitric oxide reductase; uses NADH to detoxify nitric oxide (NO), protecting several 4Fe-4S NO-sensitive enzymes. Has at least 2 reductase partners, only one of which (NorW, flavorubredoxin reductase) has been identified. NO probably binds to the di-iron center; electrons enter from the NorW at rubredoxin and are transferred sequentially to the FMN center and the di-iron center. Also able to function as an aerobic oxygen reductase.
  Evidence for the pathway: by sequence model
Member: Nitric oxide reductase FlRd-NAD(+) reductase, gene norW (ECP_2671), UniProt Q0TEG9, EC 1.18.1.-
  2 reduced [nitric oxide reductase rubredoxin domain] + NAD(+) + H(+) = 2 oxidized [nitric oxide reductase rubredoxin domain] + NADH [RHEA:42960]
  Cofactors: FAD
  Location: Cytoplasm
  Function: One of at least two accessory proteins for anaerobic nitric oxide (NO) reductase. Reduces the rubredoxin moiety of NO reductase.
  Evidence for the pathway: by sequence model

Pathway: nitric oxide reduction (nitrogen metabolism) in Escherichia coli O6:K15:H31 (strain 536 / UPEC).
